MNXR102417: Demand for Phosphocreatine, Cytosolic

Reaction: N-phosphocreatine (MNXM90130) [side 1] = N-phosphocreatine (MNXM90130) [side 2]
Mass and charge balanced. Transport between compartments.
Compounds:
- N-phosphocreatine (MNXM90130; chebi:58092), C4H8N3O5P, charge -2, SMILES CN(CC(=O)[O-])C(=[NH2+])NP(=O)([O-])[O-]

The same reaction in each source database:
- BiGG DM_pcreat_c (Demand for Phosphocreatine, Cytosolic): Phosphocreatine [model boundary] = Phosphocreatine [cytosol]
- BiGG EX_pcreat_e (Exchange of Phosphocreatine): Phosphocreatine [model boundary] = Phosphocreatine [extracellular]
- BiGG PCREATte (Transport of Creatine Phosphate, Extracellular (Assumed Diffusion)): Phosphocreatine [extracellular] = Phosphocreatine [cytosol]
- BiGG PCREATtmdiffir (Phosphocreatine transport to/from mitochondria via diffusion): Phosphocreatine [cytosol] = Phosphocreatine [mitochondrion]
- VMH PCREATte: Phosphocreatine [cytosol] => Phosphocreatine [extracellular]
- VMH PCREATtmdiffir: Phosphocreatine [mitochondrion] => Phosphocreatine [cytosol]
